Transcriptional Regulation by MECP2

Organism: Homo sapiens
Source: Reactome R-HSA-8986944; GO: epigenetic regulation of gene expression (GO:0040029)

MECP2 is an X chromosome gene whose loss-of-function mutations are an underlying cause of the majority of Rett syndrome cases. The MECP2 gene locus consists of four exons. Both exon 1 and exon 2 contain translation start sites. Alternative splicing of the second exon results in expression of two MECP2 transcript isoforms, MECP2_e1 (MECP2B or MECP2alpha) and MECP2_e2 (MECP2A or MECP2beta). The N-terminus of the MECP2_e1 isoform, in which exon 2 is spliced out, is encoded by exon 1. The N-terminus of the MECP2_e2 isoforms, which includes both exon 1 and exon 2, is encoded by exon 2, as the exon 2 translation start site is used. Exons 3 and 4 are present in both isoforms. The MECP2_e2 isoform was cloned first and is therefore more extensively studied. The MECP2_e1 isoform is more abundant in the brain (Mnatzakanian et al. 2004, Kriaucionis and Bird 2004, Kaddoum et al. 2013). Mecp2 isoforms show different expression patterns during mouse brain development and in adult brain regions (Dragich et al. 2007, Olson et al. 2014). While Rett syndrome mutations mainly occur in exons 3 and 4 of MECP2, thereby affecting both MECP2 isoforms (Mnatzakanian et al. 2004), some mutations occur in exon 1, affecting MECP2_e1 only. No mutations have been described in exon 2 (Gianakopoulos et al. 2012). Knockout of Mecp2_e1 isoform in mice, through a naturally occurring Rett syndrome point mutation which affects the first translation codon of MECP2_e1, recapitulates Rett-like phenotype. Knockout of Mecp2_e2 isoform in mice does not result in impairment of neurologic functions (Yasui et al. 2014). In Mecp2 null mice, transgenic expression of either Mecp2_e1 or Mecp2_e2 prevents development of Rett-like phenotype, with Mecp2_e1 rescuing more Rett-like symptoms than Mecp2_e2. This indicates that both splice variants can fulfill basic Mecp2 functions in the mouse brain (Kerr et al. 2012). Changes in gene expression upon over-expression of either MECP2_e1 or MECP2_e2 imply overlapping as well as distinct target genes (Orlic-Milacic et al. 2014).
Methyl-CpG-binding protein 2 encoded by the MECP2 gene binds to methylated CpG sequences in the DNA. The binding is not generic, however, but is affected by the underlying DNA sequence (Yoon et al. 2003). MECP2 binds to DNA containing 5 methylcytosine (5mC DNA), a DNA modification associated with transcriptional repression (Mellen et al. 2012), both in the context of CpG islands and outside of CpG islands (Chen et al. 2015). In addition, MECP2 binds to DNA containing 5 hydroxymethylcytosine (5hmC DNA), a DNA modification associated with transcriptional activation (Mellen et al. 2012). MECP2 binds to DNA as a monomer, occupying about 11 bp of the DNA. Binding of one MECP2 molecule facilitates binding of the second MECP2 molecule, and therefore clustering can occur at target sites. MECP2 binding to chromatin may be facilitated by nucleosome methylation (Ghosh et al. 2010).
MECP2 was initially proposed to act as a generic repressor of gene transcription. However, high throughput studies of MECP2-induced changes in gene expression in mouse hippocampus (Chahrour et al. 2008), and mouse and human cell lines (Orlic-Milacic et al. 2014) indicate that more genes are up-regulated than down-regulated when MECP2 is overexpressed. At least for some genes directly upregulated by MECP2, it was shown that a complex of MECP2 and CREB1 was involved in transcriptional stimulation (Chahrour et al. 2008, Chen et al. 2013).
MECP2 expression is the highest in postmitotic neurons compared to other cell types, with MECP2 being almost as abundant as core histones. Phosphorylation of MECP2 in response to neuronal activity regulates binding of MECP2 to DNA, suggesting that MECP2 may remodel chromatin in a neuronal activity-dependent manner. The resulting changes in gene expression would then modulate synaptic plasticity and behavior (reviewed by Ebert and Greenberg 2013). In human embryonic stem cell derived Rett syndrome neurons, loss of MECP2 is associated with a significant reduction in transcription of neuronally active genes, as well as the reduction in nascent protein synthesis. The reduction in nascent protein synthesis can at least in part be attributed to the decreased activity of the PI3K/AKT/mTOR signaling pathway. Neuronal morphology (reduced soma size) and the level of protein synthesis in Rett neurons can be ameliorated by treating the cells with growth factors which activate the PI3K/AKT/mTOR cascade or by inhibition of PTEN, the negative regulator of AKT activation. Mitochondrial gene expression is also downregulated in Rett neurons, which is associated with a reduced capacity of the mitochondrial electron transport chain (Ricciardi et al. 2011, Li et al. 2013). Treatment of Mecp2 null mice with IGF1 (insulin-like growth factor 1) reverses or ameliorates some Rett-like features such as locomotion, respiratory difficulties and irregular heart rate (Tropea et al. 2009).
MECP2 regulates expression of a number of ligands and receptors involved in neuronal development and function. Ligands regulated by MECP2 include BDNF (reviewed by Li and Pozzo-Miller 2014, and KhorshidAhmad et al. 2016), CRH (McGill et al. 2006, Samaco et al. 2012), SST (Somatostatin) (Chahrour et al. 2008), and DLL1 (Li et al. 2014). MECP2 also regulates transcription of genes involved in the synthesis of the neurotransmitter GABA – GAD1 (Chao et al. 2010) and GAD2 (Chao et al. 2010, He et al. 2014). MECP2 may be involved in direct stimulation of transcription from the GLUD1 gene promoter, encoding mitochondrial glutamate dehydrogenase 1, which may be involved in the turnover of the neurotransmitter glutamate (Livide et al. 2015). Receptors regulated by MECP2 include glutamate receptor GRIA2 (Qiu et al. 2012), NMDA receptor subunits GRIN2A (Durand et al. 2012) and GRIN2B (Lee et al. 2008), opioid receptors OPRK1 (Chahrour et al. 2008) and OPRM1 (Hwang et al. 2009, Hwang et al. 2010, Samaco et al. 2012), GPRIN1 (Chahrour et al. 2008), MET (Plummer et al. 2013), NOTCH1 (Li et al. 2014). Channels/transporters regulated by MECP2 include TRPC3 (Li et al. 2012) and SLC2A3 (Chen et al. 2013). MECP2 regulates transcription of FKBP5, involved in trafficking of glucocorticoid receptors (Nuber et al. 2005, Urdinguio et al. 2008). MECP2 is implicated in regulation of expression of SEMA3F (semaphorin 3F) in mouse olfactory neurons (Degano et al. 2009). In zebrafish, Mecp2 is implicated in sensory axon guidance by direct stimulation of transcription of Sema5b and Robo2 (Leong et al. 2015). MECP2 may indirectly regulate signaling by neuronal receptor tyrosine kinases by regulating transcription of protein tyrosine phosphatases, PTPN1 (Krishnan et al. 2015) and PTPN4 (Williamson et al. 2015).
MECP2 regulates transcription of several transcription factors involved in functioning of the nervous system, such as CREB1, MEF2C, RBFOX1 (Chahrour et al. 2008) and PPARG (Mann et al. 2010, Joss-Moore et al. 2011).
MECP2 associates with transcription and chromatin remodeling factors, such as CREB1 (Chahrour et al. 2008, Chen et al. 2013), the HDAC1/2-containing SIN3A co-repressor complex (Nan et al. 1998), and the NCoR/SMRT complex (Lyst et al. 2013, Ebert et al. 2013). There are contradictory reports on the interaction of MECP2 with the SWI/SNF chromatin-remodeling complex (Harikrishnan et al. 2005, Hu et al. 2006). Interaction of MECP2 with the DNA methyltransferase DNMT1 has been reported, with a concomitant increase in enzymatic activity of DNMT1 (Kimura and Shiota 2003).
In addition to DNA binding-dependent regulation of gene expression by MECP2, MECP2 may influence gene expression by interaction with components of the DROSHA microprocessor complex and the consequent change in the levels of mature microRNAs (Cheng et al. 2014, Tsujimura et al. 2015).
Increased MECP2 promoter methylation is observed in both male and female autism patients (Nagarajan et al. 2008). Regulatory elements that undergo methylation are found in the promoter and the first intron of MECP2 and their methylation was shown to regulate Mecp2 expression in mice (Liyanage et al. 2013). Mouse Mecp2 promoter methylation was shown to be affected by stress (Franklin et al. 2010).
The Rett-like phenotype of Mecp2 null mice is reversible (Guy et al. 2007), but appropriate levels of Mecp2 expression need to be achieved (Alvarez-Saavedra et al. 2007). When Mecp2 expression is restored in astrocytes of Mecp2 null mice, amelioration of Rett symptoms occurs, involving non-cell-autonomous positive effect on mutant neurons and increasing level of the excitatory glutamate transporter VGLUT1 (Lioy et al. 2011). Microglia derived from Mecp2 null mice releases higher than normal levels of glutamate, which has toxic effect on neurons. Increased glutamate secretion may be due to increased levels of glutaminase (Gls), involved in glutamate synthesis, and increased levels of connexin-32 (Gjb1), involved in glutamate release, in Mecp2 null microglia (Maezawa and Jin 2010). Targeted deletion of Mecp2 from Sim1-expressing neurons of the mouse hypothalamus recapitulates some Rett syndrome-like features and highlights the role of Mecp2 in feeding behavior and response to stress (Fyffe et al. 2008).
Mecp2 overexpression, similar to MECP2 duplication syndrome, causes neurologic phenotype similar to Rett (Collins et al. 2004, Luikenhuis et al. 2004, Van Esch et al. 2005, Alvarez-Saavedra 2007, Van Esch et al. 2012). The phenotype of the mouse model of the MECP2 duplication syndrome in adult mice is reversible when Mecp2 expression levels are corrected (Sztainberg et al. 2015).
PMID: 20385708, 25424712, 14527417, 24916645, 26344767, 23260135, 25297674, 23493374, 24594659, 20673872, 19602036, 24636259, 23770565, 23259945, 18511691, 21716289, 19225110, 21212100, 16080119, 21829232, 24352790, 22262897, 24238559, 25579386, 25420914, 22231481, 22679399, 16940996, 17108082, 26214522, 18989361, 15034579, 17278130, 17289941, 9620804, 19628041, 15069197, 24150225, 21425435, 19132145, 24094325, 19208815, 15034150, 19843474, 26733807, 15351775, 23325215, 26942018, 26605526, 20392956, 16002417, 22213695, 23597512, 23027959, 25870282, 12473678, 23770587, 15696166, 24555100, 21068835, 24699272

Parent pathway: Generic Transcription Pathway
Contains the pathways:
- MECP2 regulates transcription of neuronal ligands
- MECP2 regulates transcription of genes involved in GABA signaling
- MECP2 regulates transcription factors
- MECP2 regulates neuronal receptors and channels
- Regulation of MECP2 expression and activity

Steps, following the curated links (steps without a link are placed after those that make their inputs):

(1) MECP2 and SOX2 bind MIR137 gene
MECP2 + SOX2 + MIR137 gene -> MECP2:SOX2:MIR137 gene
Location: nucleoplasm
Based on studies in mouse neurons, MECP2 and SOX2 simultaneously bind to the promoter region of the MIR137 gene, encoding microRNA miR-137 (Szulwach et al. 2010).
Where:
  MECP2 = any of MECP2A, MECP2B
  MECP2:SOX2:MIR137 gene = complex of MECP2, SOX2, MIR137 gene
PMID: 20368621
Follows, from another pathway: MECP2 mRNA translation is inhibited by miR-132 (in Regulation of MECP2 expression and activity)
Leads to: step 2

(2) MIR137 gene expression is inhibited by MECP2 and SOX2
MIR137 gene [nucleoplasm] -> miR-137 RISC [cytosol]
Negative regulators: MECP2:SOX2:MIR137 gene [nucleoplasm] (active unit: MECP2, SOX2)
Based on studies in mouse neurons, MECP2 and SOX2 directly repress transcription from the MIR137 gene, encoding microRNA miR-137 (Szulwach et al. 2010, Lyu et al. 2016).
Where:
  miR-137 RISC = any of miR-137 Endonucleolytic RISC, miR-137 Nonendonucleolytic RISC
  miR-137 Endonucleolytic RISC = complex of TNRC6 (GW182), MOV10, miR-137 Endonucleolytic Minimal RISC
  TNRC6 (GW182) = any of TNRC6A, TNRC6B, TNRC6C
  miR-137 Endonucleolytic Minimal RISC = complex of miR-137 (MIR137), AGO2
  miR-137 Nonendonucleolytic RISC = complex of TNRC6 (GW182), MOV10, Argonaute1/3/4: miR-137
  Argonaute1/3/4: miR-137 = complex of miR-137 (MIR137), Nonendonucleolytic Argonaute
  Nonendonucleolytic Argonaute = any of AGO1, AGO3, AGO4
PMID: 26843422, 20368621
Leads to: step 3

(3) miR-137 binds PTEN mRNA
PTEN mRNA + miR-137 RISC -> PTEN mRNA:miR-137 RISC
Location: cytosol
Based on sequence complementarity and 3'UTR luciferase reporter assays in both human and mouse model systems, microRNA miR-137 binds the 3'UTR of PTEN mRNA (Lyu et al. 2016, Thomas et al. 2017). It is uncertain whether miR-137 functions within the nonendonucleolytic or the endonucleolytic RISC or both.
Where:
  PTEN mRNA:miR-137 RISC = complex of PTEN mRNA, miR-137 RISC
PMID: 28683304, 26843422
Leads to: step 4

(4) PTEN mRNA translation is inhibited by miR-137
PTEN mRNA -> PTEN
Location: cytosol
Negative regulators: PTEN mRNA:miR-137 RISC (active unit: miR-137 RISC)
Based on studies in both human and mouse model systems, translation of PTEN mRNA is inhibited by microRNA miR-137 (Lyu et al. 2016, Thomas et al. 2017).
PMID: 28683304, 26843422

(5) MECP2 binds GAMT gene promoter
MECP2 + GAMT gene -> MECP2:GAMT gene
Location: nucleoplasm
Based on studies in mice, MECP2 binds the promoter region of the GAMT gene, encoding guanidinoacetate N-methyltransferase, which plays an important role during nervous system development (Chahrour et al. 2008).
Where:
  MECP2:GAMT gene = complex of MECP2, GAMT gene
PMID: 18511691
Leads to: step 6

(6) GAMT gene expression is stimulated by MECP2
GAMT gene [nucleoplasm] -> GAMT [cytosol]
Positive regulators: MECP2:GAMT gene [nucleoplasm] (active unit: MECP2)
Based on studies in mice, transcription of the GAMT gene, encoding guanidinoacetate N-methyltransferase, is directly stimulated by MECP2 (Chahrour et al. 2008).
PMID: 18511691

(7) MECP2 binds the PVALB gene promoter
MECP2 + PVALB gene -> MECP2:PVALB gene
Location: nucleoplasm
Based on studies in mice, MECP2 binds the promoter of the PVALB gene, encoding parvalbumin alpha (Durand et al. 2012).
Where:
  MECP2:PVALB gene = complex of MECP2, PVALB gene
Leads to: step 8

(8) PVALB gene expression is repressed by MECP2
PVALB gene [nucleoplasm] -> PVALB [cytosol]
Negative regulators: MECP2:PVALB gene [nucleoplasm] (active unit: MECP2)
Based on studies in mice, binding of MECP2 to the promoter of the PVALB gene represses PVALB transcription. Pvalb levels are increased in visual cortical neurons of Mecp2 knockout mice, which is thought to contribute to visual regression (Durand et al. 2012).

(9) MECP2 binds MOBP gene promoter
MECP2 + MOBP gene -> MECP2:MOBP gene
Location: nucleoplasm
Based on studies in mice, MECP2 binds to the promoter of the MOBP gene, encoding myelin-associated oligodendrocyte basic protein (Urdinguio et al. 2008).
Where:
  MECP2:MOBP gene = complex of MECP2, MOBP gene
PMID: 18989361
Leads to: step 10

(10) MOBP gene expression is inhibited by MECP2
MOBP gene [nucleoplasm] -> MOBP [cytosol]
Negative regulators: MECP2:MOBP gene [nucleoplasm] (active unit: MECP2)
Based on studies in mice, MECP2 directly inhibits transcription of the MOBP gene, encoding myelin-associated oligodendrocyte basic protein. Mopb levels are increased in Mecp2 null mice (Urdinguio et al. 2008). MECP2-mediated inhibition of MOBP transcription was also reported in rats (Sharma et al. 2015).
PMID: 18989361, 26140854

(11) MECP2 binds IRAK1 gene
MECP2 + IRAK1 gene -> MECP2:IRAK1 gene
Location: nucleoplasm
Based on studies in mice, MECP2 binds to the promoter region of IRAK1 gene, encoding a serine/threonine protein kinase involved in activation of NFKB-mediated transcription. MECP2-mediated regulation of IRAK1 transcription may be specific to cortical neurons (Kishi et al. 2016).
Where:
  MECP2:IRAK1 gene = complex of MECP2, IRAK1 gene
PMID: 26821816
Leads to: step 12

(12) IRAK1 gene expression is inhibited by MECP2
IRAK1 gene [nucleoplasm] -> IRAK1 [cytosol]
Negative regulators: MECP2:IRAK1 gene [nucleoplasm] (active unit: MECP2)
Based on studies in mice, MECP2 represses IRAK1 gene transcription. MECP2-mediated regulation of IRAK1 gene expression may be limited to cortical neurons. IRAK1 is a serine/threonine protein kinase that activates NFKB-mediated transcription. Irak1 is upregulated in the cortex of Mecp2 null mice and some of the Rett syndorome features, such as reduced dendritic complexity and decreased life span, can be ameliorated by attenuation of Nfkb signaling (Kishi et al. 2016). MECP2 may also regulate IRAK1 levels indirectly, by up-regulating microRNA miR-146a, which targets IRAK1 mRNA (Urdinguio et al. 2010).
PMID: 26821816, 20716963

(13) MECP2 binds SGK1 gene promoter
SGK1 gene + MECP2 -> MECP2:SGK1 gene
Location: nucleoplasm
Based on studies in mice, MECP2 binds the promoter of the SGK1 gene, encoding serum/glucocorticoid-regulated kinase 1 (Nuber et al. 2005).
Where:
  MECP2:SGK1 gene = complex of SGK1 gene, MECP2
PMID: 16002417
Leads to: step 14

(14) SGK1 gene expression is inhibited by MECP2
SGK1 gene [nucleoplasm] -> SGK1 [cytosol]
Negative regulators: MECP2:SGK1 gene [nucleoplasm] (active unit: MECP2)
Based on studies in mice, MECP2 directly inhibits transcription of the SGK1 gene encoding serum/glucocorticoid-regulated kinase 1. Sgk1 level is increased in Mecp2 null mice (Nuber et al. 2005).
PMID: 16002417

(15) MECP2 binds 5hmC-DNA
MECP2 + 5hmC-DNA -> MECP2:5hmC-DNA
Location: nucleoplasm
MECP2 binds to DNA containing 5-hydroxymethylcytosine (5hmC-DNA), a DNA modification associated with transcriptional activation (Mellen et al. 2012).
Where:
  MECP2:5hmC-DNA = complex of MECP2, 5hmC-DNA
PMID: 23260135

(16) MECP2 binds DGCR8
DGCR8 + p-S80-MECP2 -> MECP2:DGCR8
Location: nucleoplasm
Based on studies in mice, MECP2, phosphorylated at serine residue S80, binds to DGCR8. The interaction involves the C-terminus of MECP2 and the RNA binding domain-containing C-terminus of DGCR8. Binding to MECP2 may interfere with the interaction between DGCR8 and DROSHA, as well as DGCR8 and primary microRNAs. As DGCR8 and DROSHA form the microprocessor complex which cleaves primary microRNAs (pri-miRNAs) into pre-miRNAs, binding of MECP2 to DGCR8 results in decreased pri-miRNA processing. One of the miRNAs affected by the interaction between MECP2 and DGCR8 is miR-134. miR-134 is highly expressed in brain where it inhibits translation of CREB1, LIMK1 and Pumilio2 mRNAs (Cheng et al. 2014). In addition to DGCR8, MECP2 was reported to bind to other components of the DROSHA microprocessor complex, including DROSHA. Instead of preventing formation of the microprocessor complex, MECP2 was reported to modulate its activity, targeting the complex to specific microRNAs. One of the microRNAs whose processing into a mature product is enhanced in the presence of MECP2 is miR-199a. Expression of several proteins that inhibit mTOR signaling is negatively regulated by miR-199a, creating a mechanistic link between MECP2 loss-of-function and decreased mTOR signaling in Rett syndrome (Tsujimura et al. 2015).
Where:
  p-S80-MECP2 = any of p-S80-MECP2_e2, p-S92-MECP2_e1
  p-S80-MECP2_e2: with O-phospho-L-serine at 80
  p-S92-MECP2_e1: with O-phospho-L-serine at 92
  MECP2:DGCR8 = complex of DGCR8, p-S80-MECP2
PMID: 26344767, 24636259
Follows, from another pathway: HIPK2 phosphorylates MECP2 (in Regulation of MECP2 expression and activity)

(17) MECP2 binds 5mC-DNA
MECP2 + 5mC-DNA -> MECP2:5mC-DNA
Location: nucleoplasm
MECP2 binds to DNA containing 5-methylcytosine (5mC-DNA), a DNA modification associated with transcriptional repression (Mellen et al. 2012). MECP2 binds to 5-methyl cytosine both in the context of CpG islands and outside of CpG islands (Chen et al. 2015).
Where:
  MECP2:5mC-DNA = complex of MECP2, 5mC-DNA
PMID: 25870282, 23260135

Participating genes (sub-pathways included) (63): AGO1, AGO2, AGO3, AGO4, AURKB, BDNF, CALM1, CAMK2A, CAMK2B, CAMK2D, CAMK2G, CAMK4, CREB1, CRH, DGCR8, DLL1, FKBP5, FOXG1, GAD1, GAD2, GAMT, GPRIN1, GPS2, GRIA2, GRIN2A, GRIN2B, HDAC1, HDAC2, HDAC3, HIPK2, HTT, IRAK1, LBR, MECP2, MEF2C, MET, MIR132, MIR137, MOBP, MOV10, NCOR1, NCOR2, NOTCH1, OPRK1, OPRM1, PPARG, PRKACA, PTEN, PTPN1, PTPN4, PVALB, RBFOX1, SGK1, SIN3A, SLC2A3, SOX2, SST, TBL1X, TBL1XR1, TNRC6A, TNRC6B, TNRC6C, TRPC3